Reaction catalysed:
- N-acetylindoxyl + O2 = N-acetylisatin + H2O
Rhea reactions: N-acetylindoxyl + O2 = N-acetylisatin + H2O (RHEA:16941)

This is EC 1.7.3.2, acetylindoxyl oxidase.
Class: Oxidoreductases (EC 1.-.-.-) > Acting on other nitrogenous compounds as donors (EC 1.7.-.-) > With oxygen as acceptor (EC 1.7.3.-)
